Slc24a3 (MGI:MGI:2137513)
GO-CAM causal activity model. Organism: Mus musculus.

Annotated activities:
- Slc24a3 has calcium, potassium:sodium antiporter activity [direct assay: PMID 11294880]
- Slc24a3 acts causally upstream of or within intracellular calcium ion homeostasis [author statement supported by traceable reference: PMID 11294880]
Other statements:
- Slc24a3 (located in plasma membrane) [author statement supported by traceable reference: PMID 11294880]